Pathway figure: Innate immune response to DENV infection
Paper: Dengue virus and the host innate immune response. Naoko Uno, et al. Emerg Microbes Infect. 2018;7:167. PMC6177401, F2
Text mining of the figure suggests these Homo sapiens genes: TLR7, MYD88, CGAS, TRAF6, TRAF3, MAVS, TBK1, IRF3, IRF7, DROSHA

Caption: Recognition of viral genomes by cytoplasmic retinoic acid-inducible gene I (RIG-I) and melanoma differentiation-associated protein 5 (MDA5) trigger mitochondrial antiviral signaling (MAVS) activation that lead to TANK-binding kinase 1 (TBK1), IκB kinase-ε (IKKε) induction of interferon regulatory factor 3 (IRF3), and IRF7 (tan arrows). Viral genome recognition by endosomal toll-like receptor 3 (TLR3) (green arrows) and TLR7 (orange arrows) will activate TIR-domain-containing adapter-inducing IFNβ (TRIF) and myeloid differentiation primary response gene 88 (MyD88) signaling pathways, inducing IRF3/IRF7 and inhibitor of nuclear factor-κB kinase (IKK)α/IKKβ/IKKγ, and activate nuclear factor-κB (NF-κB) to produce IFNα/β and pro-inflammatory cytokines. Virus-induced mitochondria damage activates the cyclic GMP-AMP synthase (cGAS) (pink arrows) and stimulator of interferon gene (STING) pathway to induce IFNα/β production via IRF3 and IRF7. MicroRNAs (miRNAs) associate with RNA-induced silencing complex (RISC) in the cytoplasm to target viral RNA for inhibition or degradation. miRNA biogenesis starts in the nucleus as pri-miRNA and processed by Drosha into pre-miRNA. Pre-miRNAs are transported to the cytoplasm and cleaved by Dicer to produce mature miRNAs. Argonaute (Argo) and TAR RNA-binding protein (TRBP) are proteins essential to the formation of RISC (blue arrows). Double membrane vacuoles, called autophagosomes, will engulf foreign cytoplasmic material and fuse with the lysosome for degradation, inhibiting virus replication (red)
